MNXR204991: reaction in the MetaNetX namespace

Reaction: CMP + GT1b = CMP-N-acetyl-beta-neuraminate + N-acetylneuraminosyl-D-galactosyl-N-acetyl-D-galactosaminyl-(N-acetylneuraminosyl)-D-galactosyl-D-glucosylceramide dianion
Not balanced or not checked.

The same reaction in each source database:
- VMH GT1BS: CMP-N-acetyl-beta-neuraminate(2-) + N-acetylneuraminosyl-D-galactosyl-N-acetyl-D-galactosaminyl-(N-acetylneuraminosyl)-D-galactosyl-D-glucosylceramide dianion => h + CMP + GT1b
- VMH HMR_0853: CMP-N-acetyl-beta-neuraminate(2-) + N-acetylneuraminosyl-D-galactosyl-N-acetyl-D-galactosaminyl-(N-acetylneuraminosyl)-D-galactosyl-D-glucosylceramide dianion => h + CMP + GT1b
